Mtnr1a (MGI:MGI:102967)
Organism: Mus musculus
Type: Gene Ontology causal activity model

Annotated activities:
- Mtnr1a has melatonin receptor activity [PMID 8923472]
- Mtnr1a acts causally upstream of or within circadian rhythm [PMID 8923472]